Disease: MASS phenotype
KEGG disease H00661
Category: Congenital malformation

MASS Phenotype (Mitral valve prolapse, Aortic dilatation without dissection, Skeletal and Skin abnormalities) is one of the FBN1-related disorders similar to Marfan syndrome. Reduced expression of FBN1 due to a 4 bp deletion in exon 41 is the cause of MASS phenotype.

[Genes]
  FBN1 (fibrillin 1)

[Classification]
  Human diseases in ICD-11 classification > 20 Developmental anomalies > Multiple developmental anomalies or syndromes > LD28  Syndromes with connective tissue involvement as a major feature

[Comment]
  For Marfan syndrome, see H00653.

[Cross-references]
  ICD-11: LD28.0Y
  MeSH: C536030
  OMIM: 604308

[References]
  Robinson PN et al. The molecular genetics of Marfan syndrome and related disorders. J Med Genet 43:769-87 (2006) doi:10.1136/jmg.2005.039669
  Robinson PN and Godfrey M. The molecular genetics of Marfan syndrome and related microfibrillopathies. J Med Genet 37:9-25 (2000) doi:10.1136/jmg.37.1.9
  Dietz HC et al. Four novel FBN1 mutations: significance for mutant transcript level and EGF-like domain calcium binding in the pathogenesis of Marfan syndrome. Genomics 17:468-75 (1993) PMID:8406497
